MNXR134483: 20alpha-Hydroxycholesterol:oxygen oxidoreductase

Reaction: (20R,22R)-20,22-dihydroxycholesterol (MNXM1200) + NADP(+) (MNXM5) + H2O (WATER) = 20-hydroxycholesterol (MNXM1364606) + H(+) (MNXM1) + O2 (MNXM735438) + NADPH (MNXM738702)
Mass and charge balanced.
Compounds:
- (20R,22R)-20,22-dihydroxycholesterol (MNXM1200; chebi:1294), C27H46O3, charge 0, SMILES CC(C)CC[C@@H](O)[C@](C)(O)[C@H]1CC[C@H]2[C@@H]3CC=C4C[C@@H](O)CC[C@]4(C)[C@H]3CC[C@]12C
- NADP(+) (MNXM5; chebi:58349), C21H25N7O17P3, charge -3, SMILES NC(=O)C1=CC=C[N+]([C@@H]2O[C@H](COP(=O)([O-])OP(=O)([O-])OC[C@H]3O[C@@H](N4C=NC5=C4N=CN=C5N)[C@H](OP(=O)([O-])[O-])[C@@H]3O)[C@@H](O)[C@H]2O)=C1
- H2O (WATER; mnx:WATER), H2O, charge 0, SMILES [H]O[H]
- 20-hydroxycholesterol (MNXM1364606; chebi:1296), C27H46O2, charge 0, SMILES CC(C)CCC[C@](C)(O)[C@H]1CC[C@H]2[C@@H]3CC=C4C[C@@H](O)CC[C@]4(C)[C@H]3CC[C@@]21C
- H(+) (MNXM1; mnx:PROTON), H, charge 1, SMILES [H+]
- O2 (MNXM735438; chebi:15379), O2, charge 0, SMILES O=O
- NADPH (MNXM738702; chebi:57783), C21H26N7O17P3, charge -4, SMILES NC(=O)C1=CN([C@@H]2O[C@H](COP(=O)([O-])OP(=O)([O-])OC[C@H]3O[C@@H](N4C=NC5=C4N=CN=C5N)[C@H](OP(=O)([O-])[O-])[C@@H]3O)[C@@H](O)[C@H]2O)C=CC1
EC numbers: 1.14.15.6 (cholesterol monooxygenase (side-chain-cleaving))

The same reaction in each source database:
- ModelSEED rxn03321 (20alpha-Hydroxycholesterol:oxygen oxidoreductase; (side-chain-cleaving)): NADPH + O2 + H+ + 20alpha-Hydroxycholesterol = H2O + NADP + 20alpha,22beta-Dihydroxycholesterol
